Organism: Homo sapiens

Regulation collected from pathway and interaction resources:
1. SMURF1 (E3 ubiquitin-protein ligase SMURF1) inhibits [this gene product] [HPRD, SIGNOR; PMID 15761153, 29942010]
2. SRPK1 (SRSF protein kinase 1) acts on [this gene product] [HPRD, PhosphoPoint; PMID 10390541, 8208298]
3. AKT2 (RAC-beta serine/threonine-protein kinase) activates [this gene product] [SIGNOR, iPTMnet; PMID 15684423]
4. TNK2 (Activated CDC42 kinase 1) acts on [this gene product] [HPRD, PhosphoPoint, SPIKE; PMID 16169070]
5. FOXP3 (Forkhead box protein P3) regulates transcription of [this gene product] [HTRIdb; PMID 20554955]
6. STAT6 (Signal transducer and activator of transcription 6) regulates transcription of [this gene product] [PAZAR; PMID 21828071]
7. Phosphorylation at Ser86 by AKT2 [SIGNOR; PMID 15684423]
8. Binding partners, no direction known: CD101 [HPRD, SPIKE; PMID 16169070]; OLFM2 [HPRD, SPIKE; PMID 16169070]; SREK1 [HINT, HPRD; PMID 14559993, 33961781]; SRPK2 [HINT, IntAct; PMID 23602568, 32707033, 33961781, 9472028]

Intercellular roles and location: intracellular

Target: SRSF5
Identifier: Q13243
Protein name: Serine/arginine-rich splicing factor 5